microRNA: hsa-miR-125a-3p
Species: Mus musculus
Database: miRTarBase
Content: experimentally tested microRNA to target interactions; genes are those of the organism named

Weak evidence from HITS-CLIP聽, PMID 24038734 (1):
- Ptpn3 (protein tyrosine phosphatase, non-receptor type 3)
